# OXPHOS assembly factors

Organism: Mus musculus
Source: MitoCarta3.0 (Rath et al. 2021, PMID:33174596)

Members (67):
- Coa7 (cytochrome c oxidase assembly factor 7): (intermembrane space)
- Pet117 (PET117 homolog): (inner membrane)
- Cox17 (cytochrome c oxidase assembly protein 17, copper chaperone): (intermembrane space)
- Tmem186 (transmembrane protein 186): (inner membrane)
- Atpaf1 (ATP synthase mitochondrial F1 complex assembly factor 1): (matrix)
- Sdhaf3 (succinate dehydrogenase complex assembly factor 3): (matrix)
- Coa4 (cytochrome c oxidase assembly factor 4): (intermembrane space)
- Cox15 (cytochrome c oxidase assembly protein 15): (inner membrane)
- Foxred1 (FAD-dependent oxidoreductase domain containing 1): (inner membrane)
- Tmem126a (transmembrane protein 126A): (inner membrane)
- Nubpl (nucleotide binding protein-like): (matrix)
- Cox7a2l (cytochrome c oxidase subunit 7A2 like): (inner membrane)
- Atpaf2 (ATP synthase mitochondrial F1 complex assembly factor 2): (matrix)
- Cox14 (cytochrome c oxidase assembly protein 14): (inner membrane)
- Cmc2 (C-X9-C motif containing 2): (intermembrane space)
- Tmem70 (transmembrane protein 70): (inner membrane)
- Dmac2 (distal membrane arm assembly complex 2): (inner membrane)
- Acad9 (acyl-Coenzyme A dehydrogenase family, member 9): (inner membrane)
- Cep89 (centrosomal protein 89): (intermembrane space)
- Coa5 (cytochrome C oxidase assembly factor 5): (intermembrane space)
- Timmdc1 (translocase of inner mitochondrial membrane domain containing 1): (inner membrane)
- Cox11 (cytochrome c oxidase assembly protein 11, copper chaperone): (inner membrane)
- Coa3 (cytochrome C oxidase assembly factor 3): (inner membrane)
- Uqcc1 (ubiquinol-cytochrome c reductase complex assembly factor 1): (inner membrane)
- Cox20 (cytochrome c oxidase assembly protein 20): (inner membrane)
- Uqcc2 (ubiquinol-cytochrome c reductase complex assembly factor 2): (inner membrane)
- Coa6 (cytochrome c oxidase assembly factor 6): (intermembrane space)
- Cmc1 (C-X9-C motif containing 1): (intermembrane space)
- Sdhaf4 (succinate dehydrogenase complex assembly factor 4): (matrix)
- Ndufaf2 (NADH:ubiquinone oxidoreductase complex assembly factor 2): (inner membrane)
- Cox16 (cytochrome c oxidase assembly protein 16): (inner membrane)
- Sco1 (SCO1 cytochrome c oxidase assembly protein): (inner membrane)
- Fmc1 (formation of mitochondrial complex V assembly factor 1): (matrix)
- Ttc19 (tetratricopeptide repeat domain 19): (inner membrane)
- Higd2a (HIG1 domain family, member 2A): (inner membrane)
- Lyrm7 (LYR motif containing 7): (matrix)
- Sdhaf1 (succinate dehydrogenase complex assembly factor 1): (matrix)
- Ndufaf3 (NADH:ubiquinone oxidoreductase complex assembly factor 3): (inner membrane)
- Smim20 (small integral membrane protein 20): (inner membrane)
- Lyrm2 (LYR motif containing 2): (matrix)
- Sdhaf2 (succinate dehydrogenase complex assembly factor 2): (matrix)
- Ndufaf5 (NADH:ubiquinone oxidoreductase complex assembly factor 5): (inner membrane)
- Pnkd (paroxysmal nonkinesiogenic dyskinesia): (inner membrane)
- Ndufaf6 (NADH:ubiquinone oxidoreductase complex assembly factor 6): (inner membrane)
- Aifm1 (apoptosis-inducing factor, mitochondrion-associated 1): (inner membrane)
- Taco1 (translational activator of mitochondrially encoded cytochrome c oxidase I): (matrix)
- Tmem177 (transmembrane protein 177): (inner membrane)
- Cox19 (cytochrome c oxidase assembly protein 19): (intermembrane space)
- Rab5if (RAB5 interacting factor): (inner membrane)
- Atpsckmt (ATP synthase C subunit lysine N-methyltransferase): (inner membrane)
- Cox18 (cytochrome c oxidase assembly protein 18): (inner membrane)
- Pet100 (PET100 homolog): (inner membrane)
- Tmem126b (transmembrane protein 126B): (inner membrane)
- Ndufaf1 (NADH:ubiquinone oxidoreductase complex assembly factor 1): (inner membrane)
- Cox10 (heme A:farnesyltransferase cytochrome c oxidase assembly factor 10): (inner membrane)
- Ndufaf8 (NADH:ubiquinone oxidoreductase complex assembly factor 8): (intermembrane space)
- Coa8 (cytochrome c oxidase assembly factor 8): (inner membrane)
- Ndufaf7 (NADH:ubiquinone oxidoreductase complex assembly factor 7): (inner membrane)
- Timm21 (translocase of inner mitochondrial membrane 21): (inner membrane)
- Dmac1 (distal membrane arm assembly complex 1): (inner membrane)
- Surf1 (surfeit gene 1): (inner membrane)
- Sco2 (SCO2 cytochrome c oxidase assembly protein): (inner membrane)
- Higd1a (HIG1 domain family, member 1A): (inner membrane)
- Bcs1l (BCS1 homolog, ubiquinol-cytochrome c reductase complex chaperone): (inner membrane)
- Ndufaf4 (NADH:ubiquinone oxidoreductase complex assembly factor 4): (inner membrane)
- Uqcc3 (ubiquinol-cytochrome c reductase complex assembly factor 3): (inner membrane)
- Ecsit (ECSIT signalling integrator): (inner membrane)

Parent terms: is a OXPHOS
